gramillin A biosynthetic gene cluster (FunBGCs FBGC00354)

Organism: Fusarium graminearum PH-1
Core enzymes: NRPS

Genes, in cluster order
- FGSG_00036 (FGRAMPH1_01T00127; CEF71863.1; 1598 aa, -): fatty acid synthase subunit alpha FGSG_00036
- FGSG_15680 (FGRAMPH1_01T00129; CEF71864.1; 527 aa, +): cytochrome P450 monooxygenase FGSG_15680
- FGSG_11656 (FGRAMPH1_01T00131; CEF71865.1; 2060 aa, +): fatty acid synthase subunit beta FGSG_11656
- FGSG_00038 (FGRAMPH1_01T00133; CEF71866.1; 203 aa, -): hypothetical protein FGSG_00038
- FGSG_00039 (FGRAMPH1_01T00135; CEF71867.1; 333 aa, +): hypothetical protein FGSG_00039
- FGSG_00040 (FGRAMPH1_01T00137; CEF71868.1; 726 aa, -): hypothetical protein FGSG_00040
- FGSG_11657 (FGRAMPH1_01T00139; CEF71869.1; 740 aa, -): hypothetical protein FGSG_11657
- GRA2 (FGRAMPH1_01T00141; CEF71870.1; 338 aa, -): transcription factor GRA2
- GRA1 (FGRAMPH1_01T00143; CEF71871.1; 7855 aa, -): nonribosomal peptide synthetase GRA1
- FGSG_00043 (FGRAMPH1_01T00145; CEF71872.1; 325 aa, -): thioredoxin reductase FGSG_00043
- FGSG_00044 (FGRAMPH1_01T00147; CEF71873.1; 322 aa, +): alpha/beta hydrolase FGSG_00044
- FGSG_00045 (FGRAMPH1_01T00149; CEF71874.1; 253 aa, -): alpha/beta hydrolase FGSG_00045
- FGSG_00046 (FGRAMPH1_01T00151; CEF71875.1; 1445 aa, +): ABC transporter FGSG_00046
- FGSG_00047 (FGRAMPH1_01T00153; CEF71876.1; 271 aa, +): thioesterase FGSG_00047
- FGSG_00048 (FGRAMPH1_01T00155; CEF71877.1; 381 aa, +): 2OG-Fe(II)-dependent dioxygenase FGSG_00048
- FGSG_00049 (FGRAMPH1_01T00157; CEF71878.1; 391 aa, +): aminotransferase FGSG_00049

References: PMID 30395461, doi:10.1021/jacs.8b10017